MNXR101828: Beta-N-acetylhexosaminidase, lysosomal

Reaction: Chondroitin sulfate A (GalNAc4S-GlcA), degradation product 4 (MNXM10937) + H2O (WATER) = Chondroitin sulfate A (GalNAc4S-GlcA), degradation product 5 (MNXM10938) + N-acetyl-D-galactosamine (MNXM1105933)
Not balanced or not checked.
Compounds:
- Chondroitin sulfate A (GalNAc4S-GlcA), degradation product 4 (MNXM10937; biggM:cs_a_deg4)
- H2O (WATER; mnx:WATER), H2O, charge 0, SMILES [H]O[H]
- Chondroitin sulfate A (GalNAc4S-GlcA), degradation product 5 (MNXM10938; biggM:cs_a_deg5)
- N-acetyl-D-galactosamine (MNXM1105933; chebi:28037), C8H15NO6, charge 0, SMILES CC(=O)N[C@H]1C(O)O[C@H](CO)[C@H](O)[C@@H]1O

The same reaction in each source database:
- BiGG NACHEX2ly (Beta-N-acetylhexosaminidase, lysosomal): N-Acetyl-D-galactosamine + Chondroitin sulfate A (GalNAc4S-GlcA), degradation product 5 = Chondroitin sulfate A (GalNAc4S-GlcA), degradation product 4 + H2O H2O
